Curated chemical-gene interactions, Comparative Toxicogenomics Database
Organism: Mus musculus

The compound results in decreased expression of mRNA:
- Abca1, Alcam, Ankrd10, Ankrd12, Ano8, Apc, Arfgef1, Arhgap5, Ark2c, Arl2bp, Arl5a, Ash1l, Atp2b1, Atr, Atrx, Bmpr2, Braf, Brwd3, Calcrl, Camk1, Ccar1, Ccdc88a, Ccng1, Ccnl2, Ccnt2, Cenpe, Cenpf, Chd1, Chml, Chpt1, Clk1, Col1a1, Col5a1, Cpsf6, Cramp1, Crebrf, Crlf1, Csnk1a1, Cttnbp2, Cwf19l2, Dbt, Dcc, Ddx5, Dhx36, Dmxl1, Dock10, Dock11, Dpp8, Dynlt3, Dzip3, Eea1, Eif3a, Eif5b, Ep300, Epha5, Erbb4, Esf1, Etnk1, Exoc5, Fabp7, Fam199x, Fancm, Far1, Fignl2, Fnip1, Fubp1, Fzd3, Gpm6b, Gria2, Hnrnpa2b1, Hook3, Hspg2, Ids, Igip, Ints6l, Ireb2, Jrkl, Kcnd2, Khdrbs1, Khsrp, Kif5b, Klhl24, Kmt2d, Lars2, Leng8, Lin7c, Lins1, Lmtk2, Lpar4, Lrch2, Lrp1, Lrrc58, Lrrtm2, Luc7l3, Luzp2, Manea, Map1b, Map2, Map3k2, Mbnl2, Med13, Mia3, Mindy2, Mki67, Mllt6, Mosmo, Mrc2, Mrps14, Mtdh, Myo9a, Mysm1, Naa15, Nasp, Nova1, Nova2, Npepps, Nufip2, Ogt, Onecut2, Pcdh17, Pclaf, Pgap1, Pggt1b, Pkn2, Polr2a, Ppp3r1, Ppp4r3b, Proser1, Prpf40a, Prrc2c, Psip1, Psmc6, Psme4, Ptprz1, Purb, Qki, Qser1, R3hdm1, Rabgap1l, Ranbp2, Rasa1, Rb1, Rbbp6, Rc3h1, Rere, Rev3l, Rfx7, Rnaset2b, Ro60, Rock1 (PMID 27462272)
- Rock2, Rps6kb1, Rsf1, Sec62, Sema3d, Setd2, Setx, Sf3b1, Sfpq, Sfxn2, Sh3bgrl, Ski, Slc12a6, Slc25a3, Slc35f1, Slc6a1, Smarca5, Smc3, Smchd1, Smim10l1, Son, Sos1, Specc1, Sptssa, Srek1, Srpk2, Srsf11, Ssbp4, Suco, Taok1, Tax1bp1, Tcf12, Thoc2, Tia1, Tmed5, Tmem106b, Tmem167, Cdc50a, Tmem47, Tmf1, Tmx3, Tnrc18, Top1, Top2b, Tpr, Usp34, Usp9x, Vcpip1, Vps37a, Wscd1, Wtap, Xpo1, Ylpm1, Yme1l1, Zfc3h1, Zfp207, Zfp24, Zfp260, Zfp326, Zfp329, Zfp354c, Zfp395, Zfp397, Zfp445, Zfp638, Zfp654, Zfp711, Zfyve16, Zwint (PMID 27462272)

The compound results in increased expression of mRNA:
- Aacs, Acaca, Acly, Aco1, Acsbg1, Acss2, Anapc16, Arf3, Arl6ip1, Atp6v0c, Atp6v1g1, Aurkb, Birc5, Brd9, Bsn, Cct3, Cct5, Cct8, Cdca2, Cdk4, Cfl1, Chchd2, Chmp4b, Chtf18, Copb2, Cs, Cxcr4, Cyb5b, Cyp51, Dcaf7, Dck, Ddb1, Ddx59, Dhcr24, Dhcr7, Dph7, Dpysl2, Dync1h1, Dynlt1b, Eef1a1, Eef1b2, Egr1, Eif3c, Elovl5, Elp2, Erg28, Exo1, Fads1, Fads2, Fasn, Fbl, Fbn2, Fdft1, Fdps, Fgfbp3, Fkbp4, Foxm1, Fth1, Gadd45g, Galk1, Ggct, Gins2, Gli3, Glul, Golga7, Gtf2f1, H2ax, Hmgb2, Hmgcr, Hmgcs1, Hmgn1, Hsbp1, Hsd17b7, Hsp90ab1, Idi1, Ifitm2, Impdh2, Insig1, Ipo5, Jpt2, Kptn, Lamb1, Lasp1, Mchm2, Mcm3, Mcm7, Mdc1, Mdh1, Mlec, Mmab, Mrps16, Mrps27, Msmo1, Mtcl2, Mthfd2, Myh9, Myl12a, Narf, Ncapd2, Nckap5l, Ncln, Ndufa9, Nhp2, Nop56, Notch1, Npc2, Nsdhl, Nubp2, Nudc, Odc1, Oip5, Opa3, Pa2g4, Pank3, Pcna, Pcyox1l, Pea15a, Pfdn1, Pgam1, Pgk1, Pgp, Phb1, Pimreg, Pkm, Plod3, Pold2, Polr1c, Ppil1, Ppm1g, Ppp1r3c, Ppp2r1a, Prpf8, Prr12, Prss12, Prune2, Psma5, Psmb4, Psmd7, Ptn, Ptprs, Qdpr, Rbbp4, Rcc2, Rnf40, Rnf7, Rpl11, Rpl14, Rpl15, Rpl17, Rpl24 (PMID 27462272)
- Rpl27a, Rpl28, Rpl37, Rpl37a, Rpl6, Rpl7, Rplp0, Rpn1, Rps14, Rps18, Rps20, Rps26, Rps6, Rps7, Rps8, Rrm2, Rsl24d1, Sap18, Scd1, Scrn1, Sdf2, Sdha, Sec13, Selenok, Serpine2, Sfr1, Slc25a5, Slc46a1, Snu13, Sox2, Sparcl1, Srcap, Stard4, Stc2, Tln1, Tmem97, Trim28, Trim35, Trim62, Tuba1a, Tuba1b, Tuba1c, Tubb5, Ubap2, Uck2, Vash1, Wdr6, Ybx1 (PMID 27462272)
- Dhrs3 (PMID 29337257)

The compound affects the expression of mRNA:
- Rpl5, Tpt1, Ubr4 (PMID 27462272)

The compound results in increased activity of protein:
- Adcy9 (PMID 30607468)

Interactions in context:
- the compound inhibits the reaction [ABCB1A protein results in increased secretion of fluorexon] (PMID 12235267)
- [Colforsin co-treated with the compound] results in increased activity of ADCY9 protein (PMID 30607468)

Effects on cell and tissue processes:
- the compound results in decreased cardiac muscle cell differentiation, in Embryonic Stem Cells, Cells, Cultured (PMID 29337257)

Compound: Miconazole (MeSH D008825)
